1,25-dihydroxy-19-norvitamin D3
Homo sapiens, Comparative Toxicogenomics Database, MeSH C083610

Effects on cell and tissue processes:
- 1,25-dihydroxy-19-norvitamin D3 analog affects cell cycle, in Plasma Cells (PMID 10828308)
- 1,25-dihydroxy-19-norvitamin D3 analog affects cell differentiation, in Plasma Cells (PMID 10828308)
